# phosphoribosyl-AMP cyclohydrolase / phosphoribosyl-ATP pyrophosphohydrolase
KEGG ortholog K11755
Symbol: hisIE
EC: 3.5.4.19, 3.6.1.31

Reactions catalysed
* 1-(5-Phospho-D-ribosyl)-ATP + H2O <=> Phosphoribosyl-AMP + Diphosphate (R04035)
* Phosphoribosyl-AMP + H2O <=> 5-(5-Phospho-D-ribosylaminoformimino)-1-(5-phosphoribosyl)-imidazole-4-carboxamide (R04037)

Pathways
* Histidine metabolism (map00340)
* Metabolic pathways (map01100)
* Biosynthesis of secondary metabolites (map01110)
* Biosynthesis of amino acids (map01230)

Modules
* Histidine biosynthesis, PRPP => histidine (M00026)

Functional classification
* Enzymes > 3. Hydrolases > 3.5  Acting on carbon-nitrogen bonds, other than peptide bonds > 3.5.4  In cyclic amidines > 3.5.4.19  phosphoribosyl-AMP cyclohydrolase
* Enzymes > 3. Hydrolases > 3.6  Acting on acid anhydrides > 3.6.1  In phosphorus-containing anhydrides > 3.6.1.31  phosphoribosyl-ATP diphosphatase

Genes in model organisms
* Arabidopsis thaliana (thale cress): AT-IE
* Escherichia coli K-12 MG1655: hisI
* Bacillus subtilis subsp. subtilis 168: hisI
* Schizosaccharomyces pombe (fission yeast): his7
* Oryza sativa japonica (Japanese rice): 4324261
* Synechocystis sp. PCC 6803: hisI

Cross-references
* COG: COG0139 COG0140
* GO: 0004635 0004636

References
* Fujimori K and Ohta D. Isolation and characterization of a histidine biosynthetic gene in Arabidopsis encoding a polypeptide with two separate domains for phosphoribosyl-ATP pyrophosphohydrolase and phosphoribosyl-AMP cyclohydrolase. Plant Physiol 118:275-83 (1998) PMID:9733547
